Paper: Animated Cell Biology: A Quick and Easy Method for Making Effective, High-Quality Teaching Animations. Danton H. O'Day. CBE Life Sci Educ. 2006 Fall;5(3):255-263. PMC1618697
Candidate Homo sapiens genes, from OCR of the figure and alias matching: PLCG2, PRKCQ, PRKCE, PRKCI, PRKCD, PLCB4, PLCG1, PRKCH, PLCD1, PLCD3, PLCB1, PRKCZ, PRKCA, PLCE1, PLCZ1, PRKCG, PLCB3, PRKCB, PRKD3, PLCD4, PLCB2
